CDY2B (Homo sapiens): relations recorded in Comparative Toxicogenomics Database
Gene-to-gene relations here were derived automatically, often by joining two papers through a shared chemical. They need not mean that one gene acts on the other.

CDY2B is affected by 3',5'-cyclic UMP; CGP 52608 [PMID 28238834]; aflatoxin B1 [PMID 27153756]; sodium arsenite [PMID 25879800].
CDY2B is in a complex with RORA.